(Indol-3-yl)acetamide
KEGG compound C02693
Also called: Indole-3-acetamide

Properties
- Formula: C10H10N2O
- Exact mass: 174.0793
- Mol weight: 174.20

Reactions
- L-Tryptophan + Oxygen <=> (Indol-3-yl)acetamide + CO2 + H2O (R00679, EC 1.13.12.3)
- (Indol-3-yl)acetamide + H2O <=> Indole-3-acetate + Ammonia (R03096, EC 3.5.1.4, 3.5.1.-)
- (Indol-3-yl)acetamide <=> 3-Indoleacetonitrile + H2O (R04020, EC 4.2.1.84)

Pathways
- Tryptophan metabolism (map00380)
- Metabolic pathways (map01100)

Cross-references
- CAS: 879-37-8
- PubChem: 5661
- ChEBI: 16031
- KNApSAcK: C00000108
- PDB-CCD: TSR[PDBj]
- J-GLOBAL: J128.124K
